MNXR176476: pentalenolactone F oxygenase

Reaction: pentalenolactone F + H(+) + O2 + NADPH = NADP(+) + pentalenolactone + 2 H2O
Mass and charge balanced.
Compounds:
- pentalenolactone F (MNXM12600; chebi:70789), C15H17O5, charge -1, SMILES CC1(C)C[C@H]2C=C(C(=O)[O-])[C@@H]3COC(=O)[C@]4(CO4)[C@]23C1
- H(+) (MNXM1; mnx:PROTON), H, charge 1, SMILES [H+]
- O2 (MNXM735438; chebi:15379), O2, charge 0, SMILES O=O
- NADPH (MNXM738702; chebi:57783), C21H26N7O17P3, charge -4, SMILES NC(=O)C1=CN([C@@H]2O[C@H](COP(=O)([O-])OP(=O)([O-])OC[C@H]3O[C@@H](N4C=NC5=C4N=CN=C5N)[C@H](OP(=O)([O-])[O-])[C@@H]3O)[C@@H](O)[C@H]2O)C=CC1
- NADP(+) (MNXM5; chebi:58349), C21H25N7O17P3, charge -3, SMILES NC(=O)C1=CC=C[N+]([C@@H]2O[C@H](COP(=O)([O-])OP(=O)([O-])OC[C@H]3O[C@@H](N4C=NC5=C4N=CN=C5N)[C@H](OP(=O)([O-])[O-])[C@@H]3O)[C@@H](O)[C@H]2O)=C1
- pentalenolactone (MNXM732312; chebi:70790), C15H15O5, charge -1, SMILES CC1=C[C@@]23[C@H](C=C(C(=O)[O-])[C@@H]2COC(=O)[C@]32CO2)[C@@H]1C
- H2O (WATER; mnx:WATER), H2O, charge 0, SMILES [H]O[H]
EC numbers: 1.14.13.-

The same reaction in each source database:
- ModelSEED rxn23081 (pentalenolactone F oxygenase; RXN-12653.c): NADPH + O2 + H+ + pentalenolactone F = 2 H2O + NADP + PA 132
